Moore2023 - Gloeocapsopsis dulcis model  (BioModels MODEL2303050001): Pentose phosphate pathway
Organism: Gloeocapsopsis dulcis
16 reactions.
The model assigns no subsystems; reactions are grouped by the KEGG pathway of their KEGG reaction, so a group may be only a fragment of its pathway.

- ADP + H+ + deoxyribose-5-phosphate ⇌ ATP + Thyminose in the cytosol. Deoxyribokinase (EC 2.7.1.15), no gene assigned. Rhea 30874; KEGG R02750; MetaNetX MNXR126494, MNXR141961.
- 2-Keto-3-deoxy-6-phosphogluconate → Pyruvate + Glyceraldehyde3-phosphate in the cytosol. 2-dehydro-3-deoxy-D-gluconate-6-phosphate D-glyceraldehyde-3-phosphate-lyase (EC 4.1.2.14, 4.1.2.-), no gene assigned. Rhea 17090, 17092; KEGG R05605; MetaNetX MNXR97897.
- Glyceraldehyde3-phosphate + Sedoheptulose7-phosphate ⇌ D-fructose-6-phosphate + D-Erythrose4-phosphate in the cytosol. sedoheptulose-7-phosphate:D-glyceraldehyde-3-phosphate glyceronetransferase (EC 2.2.1.2), no gene assigned. Rhea 17056; KEGG R01827, R08575; MetaNetX MNXR104715, MNXR138846.
- Glyceraldehyde3-phosphate + Sedoheptulose7-phosphate ⇌ ribose-5-phosphate + D-Xylulose5-phosphate in the cytosol. Sedoheptulose-7-phosphate:D-glyceraldehyde-3-phosphate glycolaldehyde transferase (EC 2.2.1.1), no gene assigned. Rhea 10511; KEGG R01641; MetaNetX MNXR107105.
- ribose-5-phosphate ⇌ D-Ribulose5-phosphate in the cytosol. D-ribose-5-phosphate aldose-ketose-isomerase (EC 5.3.1.6), no gene assigned. Rhea 14660; KEGG R01056; MetaNetX MNXR106809.
- D-Ribulose5-phosphate ⇌ D-Xylulose5-phosphate in the cytosol. D-Ribulose-5-phosphate 3-epimerase (EC 5.1.3.1), no gene assigned. Rhea 13680; KEGG R01529; MetaNetX MNXR104083.
- Phosphate + D-Xylulose5-phosphate → H2O + Glyceraldehyde3-phosphate + Acetylphosphate in the cytosol. D-Xylulose 5-phosphate D-glyceraldehyde-3-phosphate-lyase (adding phosphate; acetyl-phosphate-forming) (EC 4.1.2.22, 4.1.2.9), no gene assigned. Rhea 10469, 10471; KEGG R01621; MetaNetX MNXR107093.
- deoxyribose-5-phosphate ⇌ Acetaldehyde + Glyceraldehyde3-phosphate in the cytosol. 2-deoxy-D-ribose-5-phosphate acetaldehyde-lyase (D-glyceraldehyde-3-phosphate-forming) (EC 4.1.2.4), no gene assigned. KEGG R01066; MetaNetX MNXR141859, MNXR97787.
- ATP + ribose-5-phosphate ⇌ AMP + H+ + PRPP in the cytosol. ATP:D-ribose-5-phosphate diphosphotransferase (EC 2.7.6.1), no gene assigned. Rhea 15612; KEGG R01049; MetaNetX MNXR106802.
- NADP + beta-D-Glucose ⇌ NADPH + H+ + Gluconolactone in the cytosol. beta-D-Glucose:NADP+ 1-oxoreductase (EC 1.1.1.47, 1.1.1.119), no gene assigned. KEGG R01521; MetaNetX MNXR107039.
- H2O + Gluconolactone → H+ + GLCN in the cytosol. D-Glucono-1,5-lactone lactonohydrolase (EC 3.1.1.17), no gene assigned. Rhea 10443, 10441; KEGG R01519; MetaNetX MNXR107037.
- ATP + GLCN → ADP + H+ + 6-Phospho-D-gluconate in the cytosol. ATP:D-Gluconate 6-phosphotransferase (EC 2.7.1.12), no gene assigned. Rhea 19436, 19434; KEGG R01737; MetaNetX MNXR100390.
- NADP + 6-Phospho-D-gluconate → NADPH + CO2 + D-Ribulose5-phosphate in the cytosol. 6-Phospho-D-gluconate:NADP+ 2-oxidoreductase (decarboxylating) (EC 1.1.1.44, 1.1.1.351), no gene assigned. Rhea 10117, 10119; KEGG R01528; MetaNetX MNXR100389.
- NAD + beta-D-Glucose ⇌ NADH + H+ + Gluconolactone in the cytosol. beta-D-Glucose:NAD+ 1-oxoreductase (EC 1.1.1.118, 1.1.1.47), no gene assigned. Rhea 13652; KEGG R01520; MetaNetX MNXR107038.
- H2O + 6-phospho-D-glucono-1-5-lactone → H+ + 6-Phospho-D-gluconate in the cytosol. 6-Phospho-D-glucono-1,5-lactone lactonohydrolase (EC 3.1.1.31), no gene assigned. Rhea 12557, 12559; KEGG R02035; MetaNetX MNXR102539.
- ATP + D-Ribose → ADP + H+ + ribose-5-phosphate in the cytosol. ATP:D-ribose 5-phosphotransferase (EC 2.7.1.15), no gene assigned. Rhea 13700, 13698; KEGG R01051; MetaNetX MNXR106804, MNXR140148.